Candidate Homo sapiens genes, from OCR of the figure and alias matching: TGFB1, TGFB2, TGFB3, SMAD4, SNIP1, EP300, DIABLO, SMAD1, SMAD5, SMAD6, SMAD7, SMAD9, SMAD2, SMAD3

Caption: A working model for the regulatory function of SNIP1 SUMOylation in the TGF-β signaling pathway. SNIP1 inhibits TGF-β signaling by disrupting formation of the Smad complex and attenuating the recruitment of p300 to the Smad complex, whereas SUMO modification of SNIP1 inactivates SNIP1 and renders it unable to suppress TGF-β signaling.
Paper: SUMO Modification Reverses Inhibitory Effects of Smad Nuclear Interacting Protein-1 in TGF-β Responses. Sisi Liu, et al. J Biol Chem. 2016 Nov 18;291(47):24418-24430. PMC5114398, F8
Pathway figure: Working model for the regulatory function of SNIP1 SUMOylation in the TGFB signaling pathway
